MNXR174325: maltogenic alpha-amylase

Reaction: alpha-maltose = Starch + H2O
Not balanced or not checked.
Compounds:
- alpha-maltose (MNXM1106002; chebi:18167), C12H22O11, charge 0, SMILES OC[C@H]1O[C@H](O[C@H]2[C@H](O)[C@@H](O)[C@@H](O)O[C@@H]2CO)[C@H](O)[C@@H](O)[C@@H]1O
- Starch (MNXM725912; seedM:cpd28193)
- H2O (WATER; mnx:WATER), H2O, charge 0, SMILES [H]O[H]
EC numbers: 3.2.1.133 (glucan 1,4-alpha-maltohydrolase)

The same reaction in each source database:
- ModelSEED rxn17913 (maltogenic alpha-amylase; 1,4-alpha-D-glucan alpha-maltohydrolase; 3.2.1.133-RXN.c; 4-alpha-D-glucan alpha-maltohydrolase; glucan 1,4-alpha-maltohydrolase): H2O + Starch = alpha-Maltose
